Svil (MGI:MGI:2147319)
Organism: Mus musculus
Type: Gene Ontology causal activity model

Annotated activities:
- Svil has actin filament binding [direct assay: PMID 12711699]
- Svil acts causally upstream of or within muscle cell differentiation [direct assay: PMID 12711699]
Other statements:
- Svil (located in cell periphery) [direct assay: PMID 12711699]
- Svil (located in costamere) [direct assay: PMID 12711699]
- Svil (located in cytoplasm (part of myoblast)) [direct assay: PMID 12711699]
- Svil (located in focal adhesion) [direct assay: PMID 12711699]
- Svil (located in nucleoplasm (part of myoblast)) [direct assay: PMID 12711699]
- Svil (located in sarcolemma) [direct assay: PMID 12711699]